A human disease entry

Genes
* HNRNPR (heterogeneous nuclear ribonucleoprotein R)

Networks
* Spliceosome (nt06547)

The disease described above: Neurodevelopmental disorder with dysmorphic facies and skeletal and brain abnormalities
KEGG disease H03018
Category: Congenital malformation

Neurodevelopmental disorder with dysmorphic facies and skeletal and brain abnormalities (NEDDFSB) is a syndromic intellectual disability characterized by  developmental delay, microcephaly, seizures, facial dysmorphism, brachydactyly, and other congenital abnormalities. Affected individuals harbor mutations in HNRNPR, a multifaceted RNA binding protein with regulatory activities in transcription, splicing, localization, and translation. It has been suggested that HNRNPR mutations drive a combinatorial effect on the expression of several genes that are well-established to have tightly regulated roles in human development.

Classification
* Human diseases in ICD-11 classification > 20 Developmental anomalies > LD90  Conditions with disorders of intellectual development as a relevant clinical feature
* Pathway-based classification of diseases > Replication, repair and transcription > nt06547  Spliceosome

Cross-references
* ICD-11: LD90.Y
* OMIM: 620073

References
* Duijkers FA et al. HNRNPR Variants that Impair Homeobox Gene Expression Drive Developmental Disorders in Humans. Am J Hum Genet 104:1040-1059 (2019) doi:10.1016/j.ajhg.2019.03.024
